Cerebellum development enabled by znf536 Drer
Organism: Danio rerio
Type: Gene Ontology causal activity model
Gene products: znf536

Activities:
1. activity of znf536 [mutant phenotype: PMID 38331943]
   is causally upstream of or within cerebellum development [mutant phenotype: PMID 38331943]
2. activity of znf536 [mutant phenotype: PMID 38331943]
   is causally upstream of or within behavioral fear response [mutant phenotype: PMID 38331943]
3. activity of znf536 [mutant phenotype: PMID 38331943]
   is causally upstream of or within social behavior [mutant phenotype: PMID 38331943]